Type: synthetic organic

Targets:
mitogen-activated protein kinase 10 [MAPK10] (inhibitor, inhibition; pIC50 7.0; human; PMID 11717429)
mitogen-activated protein kinase 8 [MAPK8] (inhibitor, inhibition; pIC50 7.4; human; PMID 11717429)
mitogen-activated protein kinase 9 [MAPK9] (inhibitor, inhibition; pIC50 7.4; human; PMID 11717429)

Ligand: SP600125